Organism: Mus musculus
Source: PhosphoSitePlus regulatory sites

Modified sites with a known effect (6):
- R34 methylation: QQPASGKrGARKRRS | process: cell motility, induced | note: E-cadherin repression, cell migration and invasion | PMID 25847239
- S42 phosphorylation: GARKRRSsRRSAGGS | process: carcinogenesis, induced; transcription, induced | PMID 20400976; 27281171; 28915063; 32922123
- Y107 phosphorylation: GGGSPQSyEELQTQR | function: molecular association, regulation | protein binding: G3BP-2 (disrupted) | note: matrix stiffness | PMID 25893917
- T125 phosphorylation: NVRERQRtQSLNEAF | domain HLH | process: carcinogenesis, induced; cell motility, induced; cell growth, induced | PMID 25622896; 32922123
- S127 phosphorylation: RERQRTQsLNEAFAA | domain HLH | process: cell motility, induced; cell growth, induced | note: invasion in prostate cancer cells, cancer metastasis in vivo | PMID 25622896
- K175 ubiquitylation: QSDELDSkMASCSYV | function: protein degradation; molecular association, regulation; ubiquitination | protein binding: SQSTM1 (induced) | PMID 37961427

Protein: Twist1 (twist basic helix-loop-helix transcription factor 1)
Protein type: Cell development/differentiation; DNA-binding; Inhibitor; Transcription regulation
UniProt: P26687
